Candidate Homo sapiens genes, from OCR of the figure and alias matching: CDKN2A, CCND1, CDK2, CDK4, MDM2, ERBB2, EGFR

Caption: Signals from growth receptors on the cell surface are transmitted via the Ras–MAPK pathway into the nucleus, where cyclin/CDK complexes phosphorylate Rb to release E2F, causing progression of the cell cycle and promoting cellular proliferation. This process is regulated by the p53 pathway.
Paper: Prognostic Value of Cell-Cycle Regulation Biomarkers in Bladder Cancer. Anirban P. Mitra, et al. Semin Oncol. ;39(5):524-533. PMC3478886, F1
Pathway figure: Prognostic Value of Cell-Cycle Regulation Biomarkers in Bladder Cancer
